# (9Z,12Z,15Z)-Octadecatrienoyl-CoA + H2O <=> CoA + (9Z,12Z,15Z)-Octadecatrienoic acid
KEGG reaction R08178

Equation
(9Z,12Z,15Z)-Octadecatrienoyl-CoA + H2O <=> CoA + (9Z,12Z,15Z)-Octadecatrienoic acid

Compounds
  H2O (C00001, H2O)
  CoA (C00010, C21H36N7O16P3S)
  (9Z,12Z,15Z)-Octadecatrienoic acid (C06427, C18H30O2)
  (9Z,12Z,15Z)-Octadecatrienoyl-CoA (C16162, C39H64N7O17P3S)

Substrate-product pairs
  CoA / (9Z,12Z,15Z)-Octadecatrienoyl-CoA (RC00004)
  (9Z,12Z,15Z)-Octadecatrienoic acid / (9Z,12Z,15Z)-Octadecatrienoyl-CoA (RC00014)

Pathways
  Biosynthesis of unsaturated fatty acids (map01040)

Enzymes
  palmitoyl-CoA hydrolase (EC 3.1.2.2)

Orthologs
  acyl-coenzyme A thioesterase 1/2/4 (ACOT1_2_4, K01068): human ACOT2, ACOT7, ACOT4, ACOT1; budding yeast TES1; Arabidopsis AT1G01710, AT4G00520
  acyl-coenzyme A thioesterase 7 (ACOT7, K17360): human ACOT7
